ArgR regulon
Streptomyces avermitilis MA-4680, RegPrecise 3

Biological process: Arginine biosynthesis
Effector: Arginine
Regulator family: ArgR
Regulator locus tag: SAV_6767
Regulog: ArgR - Streptomycetaceae
Regulator type: Transcription factor
Regulation mode: repressor (activator)
Size: 10 genes in 5 operons
Method: comparative genomics reconstruction; positions are relative to the first gene's start codon

Regulated operons:
- SCO2628. Site: CAGTGCAAGATCCTGCAGGA at -28 (score 3.9). Genes: SCO2628 (SAV_3165): Predicted transcriptional regulator, LuxR family.
- argG. Site: CCTTGCATGAAAATGCGCGA at -37 (score 4.6). Genes: argG (SAV_801): Argininosuccinate synthase (EC 6.3.4.5).
- argG-argH. Sites: TCATGCAGAGCCCTGCATAC at -36 (score 3.8); CCCTGCATACTCATGCATGT at -26 (score 5.2). Genes: argG (SAV_6778): Argininosuccinate synthase (EC 6.3.4.5); argH (SAV_6779): Argininosuccinate lyase (EC 4.3.2.1).
- argC-argJ-argB-argD-argR. Sites: GATTGCATAAACGTGCAGCG at -55 (score 4.2); AAACGTATAGTCATGCCATC at -35 (score 4.6). Genes: argC (SAV_6763): N-acetyl-gamma-glutamyl-phosphate reductase (EC 1.2.1.38); argJ (SAV_6764): Glutamate N-acetyltransferase (EC 2.3.1.35) / N-acetylglutamate synthase (EC 2.3.1.1); argB (SAV_6765): Acetylglutamate kinase (EC 2.7.2.8); argD (SAV_6766): Acetylornithine aminotransferase (EC 2.6.1.11); argR (SAV_6767): Arginine metabolism transcriptional regulator ArgR, ArgR family.
- SCO1086. Site: CGATGCATAGATATGCGATC at -44 (score 4.6). Genes: SCO1086 (SAV_1487): Putative transglutaminase.
